EC 5.1.2.3: 3-hydroxybutyryl-CoA epimerase (BRENDA)
Reaction: (S)-3-hydroxybutanoyl-CoA = (R)-3-hydroxybutanoyl-CoA
Class: Isomerases > Racemases and epimerases > Acting on hydroxy acids and derivatives
Synonyms: 3-Hydroxyacyl-coenzyme A epimerase, 3-Hydroxybutyryl coenzyme A epimerase, Epimerase, 3-hydroxybutyryl coenzyme A, TFP
KEGG pathways: Butanoate metabolism; Fatty acid degradation
MetaCyc pathways: fatty acid beta-oxidation I (generic); fatty acid beta-oxidation IV (unsaturated, even number)

Pramanik, A.; Pawar, S.; Antonian, E.; Schulz, H. Five different enzymatic activities are associated with the multienzyme complex of fatty acid oxidation from Escherichia coli (1979), J. Bacteriol., 137, 469-473.
Organisms: Escherichia coli
Substrates and products: D-3-Hydroxydodecanoyl-CoA -> L-3-Hydroxydodecanoyl-CoA
Inhibitors (-): Tris(hydroxymethyl)aminomethane (remains active in presence of potassium phosphate)
Specific activity: 1.8 µmol/min/mg
Molecular weight: trimeric form of the multienzyme complex which exhibits activities of EC 5.1.2.3, EC 5.3.3.3, EC 4.2.1.17, EC 1.1.1.35, and EC 2.3.1.16 has MW of 820000, native PAGE

Pawar, S.; Schulz, H. The structure of the multienzyme complex of fatty acid oxidation from Escherichia coli (1981), J. Biol. Chem., 256, 3894-3899.
Organisms: Escherichia coli, Escherichia coli B / ATCC 11303
Protein: B [Escherichia coli, Escherichia coli B / ATCC 11303]
Substrates and products: D-3-Hydroxydodecanoyl-CoA -> L-3-Hydroxydodecanoyl-CoA [Escherichia coli, Escherichia coli B / ATCC 11303]
Post-translational modification: lipoprotein (the multienzyme complex which exhibits activities of EC 4.2.1.17, EC 2.3.1.16, EC 5.1.2.3, and EC 5.3.3.3, contains 63 nmol of lipid phosphate per mg of protein) [Escherichia coli]
Subunits: multienzyme complex which exhibits activities of EC 4.2.1.17, EC 2.3.1.16, EC 5.1.2.3, and EC 5.3.3.3, 2 * 42000 + 2 * 78000, SDS-PAGE [Escherichia coli]
Molecular weight: multienzyme complex which exhibits activities of EC 4.2.1.17, EC 2.3.1.16, EC 5.1.2.3, and EC 5.3.3.3, MW 260000, native PAGE, gel filtration [Escherichia coli]; 42000 Da (multienzyme complex which exhibits activities of EC 4.2.1.17, EC 2.3.1.16, EC 5.1.2.3, and EC 5.3.3.3, 2 * 42000 + 2 * 78000, SDS-PAGE) [Escherichia coli]; 78000 Da (multienzyme complex which exhibits activities of EC 4.2.1.17, EC 2.3.1.16, EC 5.1.2.3, and EC 5.3.3.3, 2 * 42000 + 2 * 78000, SDS-PAGE) [Escherichia coli]
Purification: multienzyme complex which exhibits activities of EC 4.2.1.17, EC 2.3.1.16, EC 5.1.2.3, EC 1.1.1.35, and EC 5.3.3.3 [Escherichia coli]

Pramanik, A.; Schulz, H. Multienzyme complexes of fatty acid oxidation from Escherichia coli K-12 and from a mutant with a defective L-3-hydroxyacyl coenzyme A dehydrogenase (1983), Biochim. Biophys. Acta, 750, 41-46.
Organisms: Escherichia coli, Escherichia coli B / ATCC 11303
Protein: and mutant with a multienzyme complex with a defective L-3-hydroxyacyl-CoA dehydrogenase, EC 1.1.1.35, fadB64 [Escherichia coli]
Substrates and products: D-3-Hydroxydodecanoyl-CoA -> L-3-Hydroxydodecanoyl-CoA [Escherichia coli, Escherichia coli B / ATCC 11303]

Yang, S.Y.; Li, J.; He, X.Y.; Cosloy, S.D.; Schulz, H. Evidence that the fadB gene of the fadAB operon of Escherichia coli encodes 3-hydroxyacyl-coenzyme A (CoA) epimerase, DELTA3-cis-DELTA2-trans-enoyl-CoA isomerase, and enoyl-CoA hydratase in addition to 3-hydroxyacyl-CoA dehydrogenase (1988), J. Bacteriol., 170, 2543-2548.
Organisms: Escherichia coli
Protein: wild type and transformants containing different plasmids
Substrates and products: D-3-hydroxyoctanoly-CoA -> L-3-hydroxyoctanoyl-CoA
Specific activity: 3.35 µmol/min/mg
Purification: multienzyme complex which exhibits activities of EC 4.2.1.17, EC 2.3.1.16, EC 5.1.2.3, EC 1.1.1.35, and EC 5.3.3.3

Smeland, T.E.; Li, J.; Chu, C.h.; Cuebas, D.; Schulz, H. The 3-hydroxyacyl-CoA epimerase activity of rat liver peroxisomes is due to the combined actions of two enoyl-CoA hydratases: a revision of the epimerase-dependent pathway of unsaturated fatty acid oxidation (1989), Biochem. Biophys. Res. Commun., 160, 988-992.
Organisms: Rattus norvegicus
Reaction and mechanism: (S)-3-Hydroxybutanoyl-CoA = (R)-3-hydroxybutanoyl-CoA (epimerization of D-3-hydroxyacyl-CoA does not occur directly but proceeds instead via 2-trans-enoyl-CoA as an intermediate by combined actions of a novel D-specific enoyl-CoA hydratase, D-hydratase, and an L-specific enoyl-CoA hydratase)
Substrates and products: D-3-hydroxyoctanoly-CoA -> L-3-hydroxyoctanoyl-CoA
Localisation: peroxisome
Source tissue: liver

Hiltunen, J.K.; Kunau, W.H. Epimerization of 3-hydroxyacyl-CoA esters as an auxiliary reaction in the beta-oxidation of unsaturated fatty acids (1990), Prog. Clin. Biol. Res., 321, 265-272.
Organisms: Candida tropicalis, Escherichia coli, Neurospora crassa, Rattus norvegicus, Yarrowia lipolytica, Cucumis sativus
Protein: cucumber [Cucumis sativus]
Reaction and mechanism: (S)-3-Hydroxybutanoyl-CoA = (R)-3-hydroxybutanoyl-CoA (epimerization in rat liver is not catalyzed by a single protein but probably occurs via two steps) [Rattus norvegicus]
Natural substrates and products: enzyme may not be involved in the beta-oxidation of unsaturated fatty acids at all [Rattus norvegicus]
Localisation: no activity in mitochondria [Rattus norvegicus]; peroxisome [Rattus norvegicus]
Source tissue: liver [Rattus norvegicus]; seed [Cucumis sativus]

Imamura, S.; Ueda, S.; Mizugaki, M.; Kawaguchi, A. Purification of the multienzyme complex for fatty acid oxidation from Pseudomonas fragi and reconstitution of the fatty acid oxidation system (1990), J. Biochem., 107, 184-189.
Organisms: Pseudomonas fragi
Substrates and products: D-3-hydroxyoctanoly-CoA -> L-3-hydroxyoctanoyl-CoA
Subunits: multienzyme complex which exhibits activities of EC 4.2.1.17, EC 2.3.1.16, EC 5.1.2.3, EC 1.1.1.35, and EC 5.3.3.3, 2 * 42000 + 2 * 73000, SDS-PAGE
Molecular weight: multienzyme complex which exhibits activities of EC 4.2.1.17, EC 2.3.1.16, EC 5.1.2.3, EC 1.1.1.35, and EC 5.3.3.3 has a MW of 240000, gel filtration; 42000 Da (multienzyme complex which exhibits activities of EC 4.2.1.17, EC 2.3.1.16, EC 5.1.2.3, EC 1.1.1.35, and EC 5.3.3.3, 2 * 42000 + 2 * 73000, SDS-PAGE); 73000 Da (multienzyme complex which exhibits activities of EC 4.2.1.17, EC 2.3.1.16, EC 5.1.2.3, EC 1.1.1.35, and EC 5.3.3.3, 2 * 42000 + 2 * 73000, SDS-PAGE)
Purification: multienzyme complex which exhibits activities of EC 4.2.1.17, EC 2.3.1.16, EC 5.1.2.3, EC 1.1.1.35, and EC 5.3.3.3

Smeland, T.E.; Cuebas, D.; Schulz, H. Epimerization of 3-hydroxy-4-trans-decenoyl coenzyme A by a dehydration/hydration mechanism catalyzed by the multienzyme complex of fatty acid oxidation from Escherichia coli (1991), J. Biol. Chem., 266, 23904-23908.
Organisms: Escherichia coli
Reaction and mechanism: (S)-3-Hydroxybutanoyl-CoA = (R)-3-hydroxybutanoyl-CoA (the multienzyme complex catalyzes the rapid and direct dehydration of D-3-hydroxy-4-trans-decenoyl-CoA to 2-trans,4-trans-decadienoyl-CoA, which is slowly hydated to L-3-hydroxy-4-trans-decenoyl-CoA); (S)-3-Hydroxybutanoyl-CoA = (R)-3-hydroxybutanoyl-CoA (epimerization occurs solely by a dehydration/hydration mechanism)
Substrates and products: D-3-Hydroxy-4-trans-decenoyl-CoA -> L3-Hydroxy-4-trans-decenoyl-CoA
Purification: multienzyme complex which exhibits activities of EC 4.2.1.17, EC 2.3.1.16, EC 5.1.2.3, EC 1.1.1.35, and EC 5.3.3.3

Smeland, T.E.; Li, J.; Cuebas, D.; Schulz, H. The mechanism and function of 3-hydroxyacyl-CoA epimerase in rat liver and Escherichia coli (1992), Prog. Clin. Biol. Res., 375, 85-93.
Organisms: Candida tropicalis, Escherichia coli, Gram-negative bacteria, Mammalia, Neurospora crassa, Pseudomonas fragi, Rattus norvegicus, Yarrowia lipolytica, Cucumis sativus
Protein: cucumber [Cucumis sativus]
Reaction and mechanism: (S)-3-Hydroxybutanoyl-CoA = (R)-3-hydroxybutanoyl-CoA (epimerization occurs solely by a dehydration/hydration mechanism) [Escherichia coli]
Natural substrates and products: 3-hydroxyacyl-CoA epimerase activity as a part of a system capable of degrading products formed as a result of Gram-negative bacterial infections. In addition the enzyme may play a role in the metabolism of leukotrienes, specifically 5(S)-hydroxy-6,8,11,14-eicosatetraenoic acid, i.e. the 5-lipoxygenase oxidation product of arachidonic acid [Mammalia]
Source tissue: liver [Rattus norvegicus]; seed [Cucumis sativus]

Yang, S.Y.; Elzinga, M. Association of both enoyl coenzyme A hydratase and 3-hydroxyacyl coenzyme A epimerase with an active site in the amino-terminal domain of the multifunctional fatty acid oxidation protein from Escherichia coli (1993), J. Biol. Chem., 268, 6588-6592.
Organisms: Escherichia coli
Protein: wild type and mutant alpha/Gly116 to Phe
Variants: G116F (both the enoyl-CoA hydratase activity, EC 4.2.1.17 and the 3-hydroxyacyl-CoA epimerase activity, EC 5.1.2.3 are eliminated by the site-directed mutation alpha/Gly116 to Phe. This provides direct evidence that both enzymes are associated with a common active site on the amino-terminal domain of the multifunctional enzyme complex which exhibits the activities of EC 4.2.1.17, EC 2.3.1.16, EC 5.1.2.3, EC 1.1.1.35, and EC 5.3.3.3)

Guhnemann-Schäfer, K.; Engeland, K.; Linder, D.; Kindl, H. Evidence for domain structures of the trifunctional protein and the tetrafunctional protein acting in glyoxysomal fatty acid beta-oxidation (1994), Eur. J. Biochem., 226, 909-915.
Organisms: Cucumis sativus
Localisation: glyoxysome
Source tissue: cotyledon
Purification: multifunctional enzyme with domain structure. Isolation of fragments containing single enzyme activities provide evidence for hinge regions

Preisig-Muller, R.; Guhnemann-Schäfer, K.; Kindl, H. Domains of the tetrafunctional protein acting in glyoxysomal fatty acid beta-oxidation (1994), J. Biol. Chem., 269, 20475-20481.
Organisms: Cucumis sativus
Protein: cucumber
Localisation: glyoxysome
Source tissue: seed
Subunits: multifunctional enzyme which exhibits activities of EC 4.2.1.17, EC 1.1.1.211, EC 5.3.3.8 and EC 5.1.2.3, 1 * 79047, calculation from nucleotide sequence, monomeric protein exhibiting all 4 activities
Molecular weight: multifunctional enzyme which exhibits activities of EC 4.2.1.17, EC 1.1.1.211, EC 5.3.3.8 and EC 5.1.2.3, MW 79047, calculation from nucleotide sequence; 79047 Da (multifunctional enzyme which exhibits activities of EC 4.2.1.17, EC 1.1.1.211, EC 5.3.3.8 and EC 5.1.2.3, 1 * 79047, calculation from nucleotide sequence, monomeric protein exhibiting all 4 activities)
Cloning: expression in Escherichia coli, multifunctional enzyme which exhibits activities of EC 4.2.1.17, EC 1.1.1.211, EC 5.3.3.8 and EC 5.1.2.3
Purification: multifunctional enzyme which exhibits activities of EC 4.2.1.17, EC 1.1.1.211, EC 5.3.3.8 and EC 5.1.2.3

Thieringer, R.; Kunau, W.H. beta-Oxidation system of the filamentous fungus Neurospora crassa. Structural characterization of the trifunctional protein (1991), J. Biol. Chem., 266, 13118-13123.
Organisms: Neurospora crassa
Subunits: trifunctional enzyme which exhibits activities of EC 5.1.2.3, EC 4.2.1.17, and EC 1.1.1.35, 4 * 93000, SDS-PAGE, each subunit of the tetrameric protein consists of at least two large domains, the amino-terminal one possessing activities of EC 4.2.1.17 and EC 1.1.1.35 and the carboxy-terminal one bearing activity of EC 5.1.2.3
Molecular weight: 93000 Da (trifunctional enzyme which exhibits activities of EC 5.1.2.3, EC 4.2.1.17, and EC 1.1.1.35, 4 * 93000, SDS-PAGE, each subunit of the tetrameric protein consists of at least two large domains, the amino-terminal one possessing activities of EC 4.2.1.17 and EC 1.1.1.35 and the carboxy-terminal one bearing activity of EC 5.1.2.3)

Thieringer, R.; Kunau, W.H. The beta-oxidation system in catalase-free microbodies of the filamentous fungus Neurospora crassa. Purification of a multifunctional protein possessing 2-enoyl-CoA hydratase, L-3-hydroxyacyl-CoA dehydrogenase, and 3-hydroxyacyl-CoA epimerase activities (1991), J. Biol. Chem., 266, 13110-13117.
Organisms: Neurospora crassa
Cofactors: NAD+
Specific activity: 52.4 µmol/min/mg (3-hydroxyacyl-CoA epimerase activity of the trifunctional beta-oxidation protein)
Localisation: glycosome (exclusively localized in); glycosome (glycosomal microbodies); microbody (exclusively localized in)
Source tissue: mycelium
Subunits: trifunctional enzyme which exhibits activities of EC 5.1.2.3, EC 4.2.1.17, and EC 1.1.1.35, 4 * 93000, SDS-PAGE, each subunit of the tetrameric protein consists of at least two large domains, the amino-terminal one possessing activities of EC 4.2.1.17 and EC 1.1.1.35 and the carboxy-terminal one bearing activity of EC 5.1.2.3; tetramer (4 * 93000, trifunctional beta-oxidation protein with activities of EC 1.1.1.35, EC 4.2.1.17 and EC 5.1.2.3, SDS-PAGE)
Molecular weight: trifunctional enzyme which exhibits activities of EC 5.1.2.3, EC 4.2.1.17, and EC 1.1.1.35, MW 365000, gel filtration 1; 93000 Da (trifunctional enzyme which exhibits activities of EC 5.1.2.3, EC 4.2.1.17, and EC 1.1.1.35, 4 * 93000, SDS-PAGE, each subunit of the tetrameric protein consists of at least two large domains, the amino-terminal one possessing activities of EC 4.2.1.17 and EC 1.1.1.35 and the carboxy-terminal one bearing activity of EC 5.1.2.3); 93000 Da (4 * 93000, trifunctional beta-oxidation protein with activities of EC 1.1.1.35, EC 4.2.1.17 and EC 5.1.2.3, SDS-PAGE); 365000 Da (trifunctional beta-oxidation protein with activities of EC 1.1.1.35, EC 4.2.1.17 and EC 5.1.2.3, gel filtration)
Purification: trifunctional beta-oxidation protein with activities of EC 1.1.1.35, EC 4.2.1.17 and EC 5.1.2.3; trifunctional enzyme possessing activities of EC 5.1.2.3, EC 1.1.1.35, and EC 4.2.1.17
Names used: TFP (trifunctional beta-oxidation protein with activities of EC 1.1.1.35, EC 4.2.1.17 and EC 5.1.2.3)

Binstock, J.F.; Schulz, H. Fatty acid oxidation complex from Escherichia coli (1981), Methods Enzymol., 71, 403-411.
Organisms: Escherichia coli, Escherichia coli B / ATCC 11303
Protein: B [Escherichia coli, Escherichia coli B / ATCC 11303]
Substrates and products: D-3-Hydroxydodecanoyl-CoA -> L-3-Hydroxydodecanoyl-CoA [Escherichia coli, Escherichia coli B / ATCC 11303]
Post-translational modification: lipoprotein (the multienzyme complex which exhibits activities of EC 4.2.1.17, EC 2.3.1.16, EC 5.1.2.3, and EC 5.3.3.3, contains phospholipid) [Escherichia coli]
Subunits: multienzyme complex which exhibits activities of EC 4.2.1.17, EC 2.3.1.16, EC 5.1.2.3, and EC 5.3.3.3, 2 * 42000 + 2 * 78000, SDS-PAGE [Escherichia coli]
Molecular weight: 42000 Da (multienzyme complex which exhibits activities of EC 4.2.1.17, EC 2.3.1.16, EC 5.1.2.3, and EC 5.3.3.3, 2 * 42000 + 2 * 78000, SDS-PAGE) [Escherichia coli]; 78000 Da (multienzyme complex which exhibits activities of EC 4.2.1.17, EC 2.3.1.16, EC 5.1.2.3, and EC 5.3.3.3, 2 * 42000 + 2 * 78000, SDS-PAGE) [Escherichia coli]
Storage: multienzyme complex which exhibits activities of EC 4.2.1.17, EC 2.3.1.16, EC 5.1.2.3, and EC 5.3.3.3, is stable for months when stored in 0.2 M potassium phosphate, pH 6.6, containing 25% v/v glycerol and 10 mM mercaptoethanol [Escherichia coli]
Purification: multienzyme complex which exhibits activities of EC 4.2.1.17, EC 2.3.1.16, EC 5.1.2.3, EC 1.1.1.35, and EC 5.3.3.3 [Escherichia coli]